MNXR131431: glutaconate CoA-transferase

Reaction: glutarate + acetyl-CoA = glutaryl-CoA + acetate
Mass and charge balanced.
Compounds:
- glutarate (MNXM1021; chebi:30921), C5H6O4, charge -2, SMILES O=C([O-])CCCC(=O)[O-]
- acetyl-CoA (MNXM1104266; chebi:57288), C23H34N7O17P3S, charge -4, SMILES CC(=O)SCCNC(=O)CCNC(=O)[C@H](O)C(C)(C)COP(=O)([O-])OP(=O)([O-])OC[C@H]1O[C@@H](N2C=NC3=C2N=CN=C3N)[C@H](O)[C@@H]1OP(=O)([O-])[O-]
- glutaryl-CoA (MNXM1104451; chebi:57378), C26H37N7O19P3S, charge -5, SMILES CC(C)(COP(=O)([O-])OP(=O)([O-])OC[C@H]1O[C@@H](N2C=NC3=C2N=CN=C3N)[C@H](O)[C@@H]1OP(=O)([O-])[O-])[C@@H](O)C(=O)NCCC(=O)NCCSC(=O)CCCC(=O)[O-]
- acetate (MNXM26; chebi:30089), C2H3O2, charge -1, SMILES CC(=O)[O-]
EC numbers: 2.8.3.12 (glutaconate CoA-transferase); 2.8.3.18 (succinyl-CoA:acetate CoA-transferase)

The same reaction in each source database:
- SABIO-RK 12659: Acetate + Glutaryl-CoA = Acetyl-CoA + Glutarate
- VMH GLUTARCOAT: Acetyl-CoA + Glutarate => Acetate + glutaryl-CoA(5-)
